Possible Homo sapiens genes, matched automatically to the figure's text: PC, COPA

Caption: Genetically encoded biosensors and their applications in lignin valorization: a functional metagenomic screening method based on an EmrR-based biosensor for identifying lignin-degrading and transforming enzymes from metagenomic samples. A multicopper oxidase (CopA) enzyme capable of degrading lignin to vanillin and syringaldehyde was identified from a recovered metagenomic fosmid DNA library using this system []. b Transcriptional biosensors as screening methods to allow enzymatic characterization and evolution. A FerC-based biosensor was applied to identify optimal feruloyl esterase (CE1) activity by detecting ferulic acid release []. c Dynamic pathway regulation system for vanillic acid production. A ferulic acid biosensor was utilized to activate and regulate the biosynthetic pathway only when high cell density was reached and enough substrate was present, diminishing metabolic stress and increasing productivity []
Paper: Genetically encoded biosensors for lignocellulose valorization. Guadalupe Alvarez-Gonzalez, et al. Biotechnol Biofuels. 2019;12:246. PMC6792243, F3
Pathway figure: Genetically encoded biosensors and their applications in lignin valorization: a functional metagenomic screening method based on an EmrR-based biosensor for identifying lignin-degrading and transforming enzymes from metagenomic samples
